Specification of the neural plate border

Organism: Homo sapiens
Source: Reactome R-HSA-9834899; GO: neural plate pattern specification (GO:0060896)

The neural plate border forms on the dorsal side of the embryo between the medial neural plate and the lateral epidermis. This region has intermediate BMP and FGF signaling, with WNT also playing a role in specification (reviewed in Patthey and Gunhaga 2011, Simoes-Costa and Bronner 2015, Thawani and Groves 2020). Within the neural plate border, FGF signaling appears to repress formation of epidermis while BMP appears to repress formation of neural cells (reviewed in Patthey and Gunhaga 2014). During neural plate border specification, the most anterior part is a WNT-free domain and the posterior part is exposed to WNT activity (reviewed in Patthey and Gunhaga 2011, Patthey and Gunhaga 2014).
As the neural plate folds to form the neural tube, the neural plate border contributes to the olfactory, lens, and hypophyseal placodes in the anterior region and the neural crest in the posterior region (reviewed in Singh and Groves 2016, Koontz et al. 2023). In addition, the otic placodes and cranial sensory placodes arise immediately lateral to the neural crest. The neural crest is a population of migratory cells located dorsal to the neural tube that is unique to vertebrates (reviewed in Cheung et al. 2019) and gives rise to several cell types, including neurons and glia of the peripheral nervous system, osteoblasts and chondrocytes of the craniofacial skeleton, adrenal medulla cells, and melanocytes (reviewed in Kalcheim and Kumar 2017). Placodes generate the olfactory epithelium, the lens of the eye, the inner ear, the endocrine adenohypophysis of the pituitary gland, and some neurons of the cranial sensory ganglia (reviewed in Alsina 2020).
The neural plate border is specified by a combination of transcription factors including GBX2, TFAP2A, MSX1, MSX2, ZIC1, ZIC3, DLX5/6, PAX3, and PAX7. These factors may also be expressed in additional, overlapping regions. For example ZIC1 is expressed in the neural plate border and more medially in the neural plate, where it is involved in neural induction. TFAP2A is expressed in the neural plate border and more laterally in the epidermis. Thus the neural plate border is defined by a combination of factors rather than by a single factor (reviewed in Prasad et al. 2019).
The order of expression of neural plate border specifiers is not completely characterized in humans. In human embryonic stem cells differentiated in vitro, GBX2 is expressed broadly in the posterior ectoderm, then TFAP2A, PAX3, PAX7, and MSX1 are expressed in a neural plate border state (Leung et al. 2016). The primacy of Gbx2 is also observed in Xenopus embryos (Li et al. 2009). These genes then cross-regulate each other's expression to create a self-reinforcing module.
Evidence (PubMed): 25903629, 26839343, 28352644, 28621417, 30576078, 26952139, 22103410, 32950922, 33364980, 23939346, 25564621, 19736322, 31470291, 35760729, 35787974, 29852131

Part of: Gastrulation

Steps, following the curated links (steps without a link are placed after those that make their inputs):

Step 1: Expression of TFAP2A in the neural plate border
Inputs: TFAP2A gene
Outputs: TFAP2A
Takes place in: nucleoplasm
Activated by: BMP4 dimer [extracellular region] | WNT3A [extracellular region]
Activation of canonical WNT signaling by inhibition of GSK3 causes expression of the pre-neural border gene GBX2 and the neural border genes TFAP2A, PAX3, PAX7, MSX1 in human embryonic stem cells (Leung et al. 2016). Addition of BMP4 late during the in vitro differentiation of neural crest cells from embryonic stem cells activates expression of TFAP2A and other markers of neural plate border and neural crest (Mimura et al. 2016). This agrees with findings in chicken that show inhibition of BMP signaling during gastrulation followed by activation of WNT and BMP signaling during neurulation induce differentiation of neural crest (Patthey et al. 2009). Activation of WNT signaling and inhibition of BMP signaling in human pluripotent stem cells in vitro generates neural crest cells (Tchieu et al. 2017). Activation of WNT signaling and BMP signaling generates cranial placode cells (Tchieu et al. 2017). Both neural crest and cranial placode cells express TFAP2A (Tchieu et al. 2017).
Where:
  BMP4 dimer = complex of 2 BMP4
Evidence (PubMed): 26934293, 19060333, 28886367, 26839343
Followed by: step 9, step 2, step 7

Step 2: TFAP2A binds TFAP2C
Inputs: TFAP2C + TFAP2A
Outputs: TFAP2A:TFAP2C
Takes place in: nucleoplasm
TFAP2A may bind TFAP2C through an interaction between a dimerization motif in the C-terminal region of each monomer (Bosher et al. 1996, and inferred from TFAP2A homodimers in Williams and Tjian 1991a, 1991b).
Where:
  TFAP2A:TFAP2C = complex of TFAP2C, TFAP2A
Evidence (PubMed): 8895516, 2010091, 1998122
Followed by: step 5, step 3

Step 3: TFAP2A:TFAP2C, POU5F1, SOX2 and MYB bind the PAX7 gene
Inputs: TFAP2A:TFAP2C + MYB + SOX2 + POU5F1 + PAX7 gene
Outputs: TFAP2A:TFAP2C:POU5F1:SOX2:MYB:PAX7 gene
Takes place in: nucleoplasm
The TFAP2A:TFAP2C heterodimer binds the PAX7 gene and activates expression (inferred from chicken homologs in Rothstein and Simoes-Costa 2020). POU5F1 (OCT4) and SOX2 also bind near the PAX7 gene (inferred from chicken homologs in Hovland et al. 2022). SOX2 and TFAP2A may interact. MYB binds an enhancer upstream of PAX7 which activates expression in the neural plate border but not in somites (mesoderm) (inferred from chicken homologs in Vadasz et al. 2013).
Where:
  TFAP2A:TFAP2C:POU5F1:SOX2:MYB:PAX7 gene = complex of TFAP2A:TFAP2C, MYB, SOX2, POU5F1, PAX7 gene
Evidence (PubMed): 36182685, 31848212, 23942518

Step 4: Expression of PAX7 in the neural plate border
Inputs: PAX7 gene
Outputs: PAX7
Takes place in: nucleoplasm
Activated by: TFAP2A:TFAP2C:POU5F1:SOX2:MYB:PAX7 gene (active unit: TFAP2A:TFAP2C) | BMP4 dimer [extracellular region] | CTNNB1 | FGF4 [extracellular region] | WNT3A [extracellular region]
Stimulation of WNT signaling in human embryonic stem cells activates expression of PAX7 via beta-catenin (CTNNB1) early (3 days) in the differentiation process (Leung et al. 2016). The TFAP2A:TFAP2C dimer, SOX2, POU5F1 (OCT4), and MYB bind the PAX7 gene and activate its expression in the neural plate border (inferred from chicken homologs). BMP4 (Leung et al. 2016) and FGF4 (inferred from chicken homologs) also activate PAX7 in the neural plate border.
Evidence (PubMed): 26839343

Step 5: TFAP2A:TFAP2C binds the MSX1 gene
Inputs: TFAP2A:TFAP2C + MSX1 gene
Outputs: TFAP2A:TFAP2C:MSX1 gene
Takes place in: nucleoplasm
The TFAP2A:TFAP2C heterodimer binds 3 sites near the MSX1 gene (inferred from chicken homologs in Rothstein and Simoes-Costa 2020). Later, during formation of the neural crest, the TFAP2A:TFAP2B dimer replaces the TFAP2A:TFAP2C dimer at these sites and binds an additional 3 sites (inferred from chicken homologs in Rothstein and Simoes-Costa 2020).
Where:
  TFAP2A:TFAP2C:MSX1 gene = complex of TFAP2A:TFAP2C, MSX1 gene
Evidence (PubMed): 31848212
Followed by: step 6

Step 6: Expression of MSX1 in the neural plate border
Inputs: MSX1 gene
Outputs: MSX1
Takes place in: nucleoplasm
Activated by: TFAP2A:TFAP2C:MSX1 gene (active unit: TFAP2A:TFAP2C) | GBX2 | BMP4 dimer [extracellular region] | CTNNB1 | FGF4 [extracellular region] | WNT3A [extracellular region]
Stimulation of WNT signaling in human embryonic stem cells induces the expression of MSX1 via beta-catenin (CTNNB1) and results in the differentiation of multipotent neural border-like cells and neural crest-like cells (Leung et al. 2016). Stimulation of BMP signaling, in the presence of WNT and FGF activity, induces the expression of MSX1 during neural crest differentiation in human pluripotent stem cells (Mimura et al. 2016). The TFAP2A:TFAP2C heterodimer also participates in enhancing expression of MSX1 (inferred from chicken homologs in Rothstein and Simoes-Costa 2020). Similar regulation of Msx1 is observed in Xenopus where Tfap2a activates Msx1 in the neural border (de Croze et al. 2011). BMP4 (inferred from Xenopus and zebrafish in Suzuki et al. 1997, Tribulo et al. 2003) and Gbx2 (inferred from Xenopus in Li et al. 2009) induce Msx1, which is able to induce early neural crest genes (Tribulo et al. 2003). In mice, Msx1 together with Msx2 regulates development of structures derived from the cranial and cardiac neural crest (Ishii et al. 2005)
Evidence (PubMed): 26934293, 9272945, 14627721, 26839343, 16221730, 21169220

Step 7: TFAP2A binds TFAP2B
Inputs: TFAP2B + TFAP2A
Outputs: TFAP2A:TFAP2B
Takes place in: nucleoplasm
TFAP2A binds TFAP2B through an interaction between a dimerization motif in the C-terminal region of each monomer (Bosher et al. 1996, and inferred from TFAP2A homodimers in Williams and Tjian 1991a, 1991b).
Where:
  TFAP2A:TFAP2B = complex of TFAP2B, TFAP2A
Evidence (PubMed): 8895516, 2010091, 1998122
Followed by: step 8

Step 8: TFAP2A:TFAP2B binds the GBX2 gene
Inputs: TFAP2A:TFAP2B + GBX2 gene
Outputs: TFAP2A:TFAP2B:GBX2 gene
Takes place in: nucleoplasm
The TFAP2A:TFAP2B heterodimer binds 2.1 kb from the GBX2 gene (4.2 kb downstream of the transcription start site) and activates expression (inferred from chicken homologs in Rothstein and Simoes-Costa 2020). TFAP2A:TFAP2C heterodimers initiate expression of genes expressed in the neural plate border, then TFAP2A:TFAP2B heterodimers maintain expression during formation of the neural crest (inferred from chicken homologs in Rothstein and Simoes-Costa 2020).
Where:
  TFAP2A:TFAP2B:GBX2 gene = complex of TFAP2A:TFAP2B, GBX2 gene
Evidence (PubMed): 31848212

Step 9: TFAP2A binds the PAX3 gene
Inputs: PAX3 gene + TFAP2A
Outputs: TFAP2A:PAX3 gene
Takes place in: nucleoplasm
TFAP2A binds the promoter of the PAX3 gene and activates its expression in the neural plate border (inferred from Xenopus homologs in De Croze et al. 2011). TFAP2A subsequently regulates gene expression during specification of the neural crest (inferred from Xenopus homologs in De Croze et al. 2011).
Where:
  TFAP2A:PAX3 gene = complex of PAX3 gene, TFAP2A
Evidence (PubMed): 21169220
Followed by: step 10

Step 10: Expression of PAX3 in the neural plate border
Inputs: PAX3 gene
Outputs: PAX3
Takes place in: nucleoplasm
Activated by: GBX2 | TFAP2A:PAX3 gene (active unit: TFAP2A) | CTNNB1 | WNT3A [extracellular region]
WNT signaling activates expression of PAX3 via beta-catenin (CTNNB1) (Leung et al. 2016). TFAP2A, expressed early in the neural plate border, binds the PAX3 gene and activates its expression (inferred from Xenopus homologs in De Croze et al. 2011).
Evidence (PubMed): 26839343, 21169220

Step 11: TCF7L1 and CTNNB1 bind the GBX2 gene
Inputs: TCF7L1 + CTNNB1 + GBX2 gene
Outputs: TCF7L1:CTNNB1:GBX2 gene
Takes place in: nucleoplasm
In response to WNT signaling, CTNNB1 (beta-catenin) binds upstream of the GBX2 transcription start site and activates expression in a way that requires TCF binding sites (inferred from Xenopus homologs in Li et al. 2009). This may be the event that initiates GBX2 expression in the neural plate border region. Both TFAP2A and TFAP2B bind the GBX2 locus 4.2 kb downstream of the transcription start site, and GBX2 expression is downregulated in TFAP2B knockdown experiments. This suggests that the TFAP2A:TFAP2B heterodimer binds the GBX2 gene and increases expression (inferred from chicken homologs in Rothstein and Simoes-Costa 2020). TFAP2A is expressed after GBX2 in human cells (Leung et al. 2016) so TFAP2A:TFAP2B may maintain rather than initiate expression of GBX2..
Where:
  TCF7L1:CTNNB1:GBX2 gene = complex of TCF3:CTNNB1, GBX2 gene
  TCF3:CTNNB1 = complex of TCF7L1, CTNNB1
Evidence (PubMed): 19736322, 31848212, 26839343, 35787974
Follows, from another pathway: Beta-catenin translocates to the nucleus (in TCF dependent signaling in response to WNT)

Step 12: Expression of GBX2 in the neural plate border
Inputs: GBX2 gene
Outputs: GBX2
Takes place in: nucleoplasm
Activated by: TCF7L1:CTNNB1:GBX2 gene (active unit: TFAP2A:TFAP2C) | TFAP2A:TFAP2B:GBX2 gene (active unit: TFAP2A:TFAP2B)
WNT signaling acting via beta-catenin (CTNNB1) activates expression of GBX2 in neural plate border (Leung et al. 2016, and inferred from Xenopus homologs in Li et al. 2009). The complex of TCF7L1 (TCF3) and CTNNB1 binds the GBX2 gene (inferred from Xenopus homologs). The heterodimer of TFAP2A:TFAP2C binds and activates expression of GBX2 (inferred from chicken homologs in Rothstein and Simoes-Costa 2020), however expression of GBX2 precedes expression of TFAP2A in the human neural plate border therefore TFAP2A may maintain rather than initiate expression of GBX2 (Leung et al. 2016).
Evidence (PubMed): 19736322, 31848212, 26839343

Step 13: POU5F1 and SOX2 bind the ZIC1 gene
Inputs: SOX2 + POU5F1 + ZIC1 gene
Outputs: POU5F1:SOX2:ZIC1 gene
Takes place in: nucleoplasm
SOX2 and POU5F3 (OCT4) interact with TFAP2A to bind enhancers active in specification of neural crest (inferred from chicken homologs in Hovland et al. 2022). SOX2 and POU5F3 bind about 68 kb downstream of the ZIC1 coding region (inferred from chicken homologs in Hovland et al. 2022).
Where:
  POU5F1:SOX2:ZIC1 gene = complex of SOX2, POU5F1, ZIC1 gene
Evidence (PubMed): 36182685
Followed by: step 14

Step 14: Expression of ZIC1 in the neural plate border
Inputs: ZIC1 gene
Outputs: ZIC1
Takes place in: nucleoplasm
Activated by: POU5F1:SOX2:ZIC1 gene (active unit: POU5F1, SOX2) | TFAP2A | WNT3A [extracellular region]
Stimulation of WNT signaling in human embryonic stem cells induces the expression of ZIC1 and the differentiation of multipotent neural crest-like cells (Leung et al. 2016). ZIC1 and TFAP2A are induced days later than early markers of neural border such as GBX2 (Leung et al. 2016). SOX2 and POU5F1 (OCT4), which may interact with TFAP2A, bind downstream of the ZIC1 coding region (inferred from chicken homologs in Hovland et al. 2022). In Xenopus, Zic1 is expressed in prospective neuroectoderm at the beginning of gastrulation and acts to induce neural fate (Mizuseki et al. 1998).
Evidence (PubMed): 36182685, 9435279, 26839343

Step 15: Expression of DLX5 in the neural plate border
Inputs: DLX5 gene
Outputs: DLX5
Takes place in: nucleoplasm
Activated by: BMP4 dimer [extracellular region] | FGF4 [extracellular region]
DLX5 is expressed in the anterior neural plate border and in prospective non-neural ectoderm (inferred from chicken and mouse homologs). BMP4 (Leung et al. 2013, Mimura et al. 2016, and inferred from chicken homologs in Sjödal et al. 2007) and FGF4 (inferred from chicken homologs) induce expression of DLX5. WNT signaling is also required to obtain expression of DLX5 in embryonic stem cells programmed to become neural crest cells (Mimura et al. 2016).
Evidence (PubMed): 26934293, 17609116, 23643939

Genes (17): BMP4, CTNNB1, DLX5, FGF4, GBX2, MSX1, MYB, PAX3, PAX7, POU5F1, SOX2, TCF7L1, TFAP2A, TFAP2B, TFAP2C, WNT3A, ZIC1